meiosis-expressed gene 1 protein
KEGG ortholog K28921
Symbol: MEIG1

[Genes in model organisms]
Homo sapiens (human): MEIG1
